O-Mannose core M1
KEGG glycan G13084
Also called: (Gal)1 (GlcNAc)1 (Man)1 (Ser/Thr)1

## Properties
* Mass: 527.5 (Ser/Thr)
* Composition: (Gal)1 (GlcNAc)1 (Man)1 (Ser/Thr)1

## Pathways
* Mannose type O-glycan biosynthesis (map00515)
* Metabolic pathways (map01100)
